Text mining of the figure suggests these Homo sapiens genes: TLR2, MMP9, TNF

Caption: The mechanism of EE improving secondary brain injury after TBI through the TLR2/NF-κB/MMP9 pathway. EE treatment reduced TLR2 overexpression after TBI and inhibited the activation of the NF-κB/MMP9 pathway, reduced the release of inflammatory factors and albumin leakage, and improves secondary brain injury after TBI
Paper: Enriched environment may improve secondary brain injury after traumatic brain injury by regulating the TLR2/NF-κB signaling pathway. Muyao Wu, et al. J Cent Nerv Syst Dis. 2024;16(NA). PMC11580055, F7
Pathway figure: Mechanism of EE improving secondary brain injury after TBI through the TLR2/NFKB/MMP9 pathway
